Pathway: biotin biosynthesis
Organism: Shewanella sp. (strain W3-18-1)

Class: Cofactor biosynthesis

Sub-pathway: biotin from 7,8-diaminononanoate
Step 2 of 2: Biotin synthase, gene bioB (Sputw3181_1663), UniProt A1RIK5, EC 2.8.1.6
  (4R,5S)-dethiobiotin + (sulfur carrier)-SH + 2 reduced [2Fe-2S]-[ferredoxin] + 2 S-adenosyl-L-methionine = (sulfur carrier)-H + biotin + 2 5'-deoxyadenosine + 2 L-methionine + 2 oxidized [2Fe-2S]-[ferredoxin] [RHEA:22060]
  Cofactors: [4Fe-4S] cluster, [2Fe-2S] cluster
  Evidence for the pathway: by sequence model
